Fatty acid degradation in Saccharomyces cerevisiae S288C
Subsystem of OptFlux repository model iTO977, a genome-scale metabolic model of Saccharomyces cerevisiae S288C. It holds 43 reactions and 5 genes.

1. Peroxisomal 2,4-dienoyl-CoA reductase SPS19 (SPS19_6), EC 1.3.1.34
   trans-2-4-diene-CoA → trans-3-C14-CoA  (peroxisome)
   Genes: SPS19

2. Peroxisomal 2,4-dienoyl-CoA reductase SPS19 (SPS19_1), EC 1.3.1.34
   trans-2-C161-CoA → trans-3-C16-CoA  (peroxisome)
   Genes: SPS19

3. Peroxisomal 2,4-dienoyl-CoA reductase SPS19 (SPS19_3), EC 1.3.1.34
   trans-2-C141-CoA → trans-3-C14-CoA  (peroxisome)
   Genes: SPS19

4. Peroxisomal 2,4-dienoyl-CoA reductase SPS19 (SPS19_2), EC 1.3.1.34
   trans-2-C181-CoA → trans-3-C18-CoA  (peroxisome)
   Genes: SPS19

5. Peroxisomal 2,4-dienoyl-CoA reductase SPS19 (SPS19_5), EC 1.3.1.34
   trans-2-4-diene-CoA → trans-3-C18-CoA  (peroxisome)
   Genes: SPS19

6. Peroxisomal 2,4-dienoyl-CoA reductase SPS19 (SPS19_4), EC 1.3.1.34
   trans-2-4-diene-CoA → trans-3-C16-CoA  (peroxisome)
   Genes: SPS19

7. Acyl-coenzyme A oxidase (POX1_12), EC 1.3.3.6
   free fatty acids diene even-CoA + oxygen → hydrogen peroxide_H2O2 + trans-3-5-diene-CoA  (cytoplasm)
   Genes: POX1

8. Acyl-coenzyme A oxidase (POX1_11), EC 1.3.3.6
   tetradecanoyl-9-ene-CoA + oxygen → hydrogen peroxide_H2O2 + trans-2-C141-CoA  (cytoplasm)
   Genes: POX1

9. Acyl-coenzyme A oxidase (POX1_10), EC 1.3.3.6
   octadecanoyl-9-ene-CoA + oxygen → trans-2-C181-CoA + hydrogen peroxide_H2O2  (cytoplasm)
   Genes: POX1

10. Acyl-coenzyme A oxidase (POX1_1), EC 1.3.3.6
   oxygen + octadecanoyl-CoA_C39H70N7O17P3S → trans-2-C18-CoA + hydrogen peroxide_H2O2  (cytoplasm)
   Genes: POX1

11. Acyl-coenzyme A oxidase (POX1_7), EC 1.3.3.6
   hexanoyl-CoA_C27H46N7O17P3S + oxygen → hydrogen peroxide_H2O2 + trans-delta2-hexaenoyl-CoA  (cytoplasm)
   Genes: POX1

12. Acyl-coenzyme A oxidase (POX1_6), EC 1.3.3.6
   octanoyl-CoA_C29H50N7O17P3S + oxygen → hydrogen peroxide_H2O2 + trans-delta2-octaenoyl-CoA  (cytoplasm)
   Genes: POX1

13. Acyl-coenzyme A oxidase (POX1_9), EC 1.3.3.6
   hexadecanoyl-9-ene-CoA + oxygen → trans-2-C161-CoA + hydrogen peroxide_H2O2  (cytoplasm)
   Genes: POX1

14. Acyl-coenzyme A oxidase (POX1_8), EC 1.3.3.6
   butyryl-CoA_C25H42N7O17P3S + oxygen → hydrogen peroxide_H2O2 + trans-delta2-butaenoyl-CoA  (cytoplasm)
   Genes: POX1

15. Acyl-coenzyme A oxidase (POX1_3), EC 1.3.3.6
   myristoyl-CoA_C35H62N7O17P3S + oxygen → trans-2-C14-CoA + hydrogen peroxide_H2O2  (cytoplasm)
   Genes: POX1

16. Acyl-coenzyme A oxidase (POX1_2), EC 1.3.3.6
   palmitoyl-CoA_C37H66N7O17P3S + oxygen → trans-2-C16-CoA + hydrogen peroxide_H2O2  (cytoplasm)
   Genes: POX1

17. Acyl-coenzyme A oxidase (POX1_5), EC 1.3.3.6
   decanoyl-CoA_C31H54N7O17P3S + oxygen → hydrogen peroxide_H2O2 + trans-delta2-decaenoyl-CoA  (cytoplasm)
   Genes: POX1

18. Acyl-coenzyme A oxidase (POX1_4), EC 1.3.3.6
   lauroyl-CoA_C33H58N7O17P3S + oxygen → hydrogen peroxide_H2O2 + trans-delta2-dodecaenoyl-CoA  (cytoplasm)
   Genes: POX1

19. Peroxisomal acyl-coenzyme A thioester hydrolase 1 (TES1), EC 3.1.2.2
   acyl CoAs → coenzyme A_C21H36N7O16P3S + acyl acids  (peroxisome)
   Genes: TES1

20. 3-ketoacyl-CoA thiolase, peroxisomal (POT1_6), EC 2.3.1.16
   3-keto-octanoyl-CoA + coenzyme A_C21H36N7O16P3S → acetyl-CoA_C23H38N7O17P3S + hexanoyl-CoA_C27H46N7O17P3S  (peroxisome)
   Genes: POT1

21. 3-ketoacyl-CoA thiolase, peroxisomal (POT1_7), EC 2.3.1.16
   3-oxohexanoyl-CoA_C27H44N7O18P3S + coenzyme A_C21H36N7O16P3S → acetyl-CoA_C23H38N7O17P3S + butyryl-CoA_C25H42N7O17P3S  (peroxisome)
   Genes: POT1

22. 3-ketoacyl-CoA thiolase, peroxisomal (POT1_8), EC 2.3.1.16
   3-keto-butanoyl-CoA + coenzyme A_C21H36N7O16P3S → 2 acetyl-CoA_C23H38N7O17P3S  (peroxisome)
   Genes: POT1

23. 3-ketoacyl-CoA thiolase, peroxisomal (POT1_5), EC 2.3.1.16
   coenzyme A_C21H36N7O16P3S + 3-keto-decanoyl-CoA → acetyl-CoA_C23H38N7O17P3S + octanoyl-CoA_C29H50N7O17P3S  (peroxisome)
   Genes: POT1

24. 3-ketoacyl-CoA thiolase, peroxisomal (POT1_4), EC 2.3.1.16
   coenzyme A_C21H36N7O16P3S + 3-keto-dodecanoyl-CoA → acetyl-CoA_C23H38N7O17P3S + decanoyl-CoA_C31H54N7O17P3S  (peroxisome)
   Genes: POT1

25. 3-ketoacyl-CoA thiolase, peroxisomal (POT1_3), EC 2.3.1.16
   coenzyme A_C21H36N7O16P3S + 3-keto-C14-CoA → acetyl-CoA_C23H38N7O17P3S + lauroyl-CoA_C33H58N7O17P3S  (peroxisome)
   Genes: POT1

26. 3-ketoacyl-CoA thiolase, peroxisomal (POT1_2), EC 2.3.1.16
   coenzyme A_C21H36N7O16P3S + 3-keto-C16-CoA → acetyl-CoA_C23H38N7O17P3S + myristoyl-CoA_C35H62N7O17P3S  (peroxisome)
   Genes: POT1

27. 3-ketoacyl-CoA thiolase, peroxisomal (POT1_1), EC 2.3.1.16
   coenzyme A_C21H36N7O16P3S + 3-keto-C18-CoA → acetyl-CoA_C23H38N7O17P3S + palmitoyl-CoA_C37H66N7O17P3S  (peroxisome)
   Genes: POT1

28. Acyl-coenzyme A oxidase (FOX1_3), EC 1.3.3.6
   trans-2-C14-CoA → 3-hydroxy-C14-CoA  (peroxisome)
   Genes: POX1

29. D-3-hydroxyacyl-CoA dehydrogenase (FOX2_3), EC 1.1.1.-
   NAD(+)_C21H27N7O14P2 + 3-hydroxy-C14-CoA → 3-keto-C14-CoA + NADH_C21H29N7O14P2  (peroxisome)
   Genes: FOX2

30. Acyl-coenzyme A oxidase (FOX1_2), EC 1.3.3.6
   trans-2-C16-CoA → 3-hydroxy-C16-CoA  (peroxisome)
   Genes: POX1

31. D-3-hydroxyacyl-CoA dehydrogenase (FOX2_2), EC 1.1.1.-
   3-hydroxy-C16-CoA + NAD(+)_C21H27N7O14P2 → 3-keto-C16-CoA + NADH_C21H29N7O14P2  (peroxisome)
   Genes: FOX2

32. Acyl-coenzyme A oxidase (FOX1_1), EC 1.3.3.6
   trans-2-C18-CoA → 3-hydroxy-C18-CoA  (peroxisome)
   Genes: POX1

33. D-3-hydroxyacyl-CoA dehydrogenase (FOX2_1), EC 1.1.1.-
   3-hydroxy-C18-CoA + NAD(+)_C21H27N7O14P2 → 3-keto-C18-CoA + NADH_C21H29N7O14P2  (peroxisome)
   Genes: FOX2

34. Acyl-coenzyme A oxidase (FOX1_7), EC 1.3.3.6
   trans-delta2-hexaenoyl-CoA → 3-hydroxyhexanoyl-CoA_C27H46N7O18P3S  (peroxisome)
   Genes: POX1

35. D-3-hydroxyacyl-CoA dehydrogenase (FOX2_7), EC 1.1.1.-
   3-hydroxyhexanoyl-CoA_C27H46N7O18P3S + NAD(+)_C21H27N7O14P2 → 3-oxohexanoyl-CoA_C27H44N7O18P3S + NADH_C21H29N7O14P2  (peroxisome)
   Genes: FOX2

36. Acyl-coenzyme A oxidase (FOX1_6), EC 1.3.3.6
   trans-delta2-octaenoyl-CoA → 3-hydroxyoctanoyl-CoA_C29H50N7O18P3S  (peroxisome)
   Genes: POX1

37. D-3-hydroxyacyl-CoA dehydrogenase (FOX2_6), EC 1.1.1.-
   3-hydroxyoctanoyl-CoA_C29H50N7O18P3S + NAD(+)_C21H27N7O14P2 → 3-keto-octanoyl-CoA + NADH_C21H29N7O14P2  (peroxisome)
   Genes: FOX2

38. Acyl-coenzyme A oxidase (FOX1_5), EC 1.3.3.6
   trans-2-decaenoyl-CoA → 3-hydroxydecanoyl-CoA_C31H54N7O18P3S  (peroxisome)
   Genes: POX1

39. D-3-hydroxyacyl-CoA dehydrogenase (FOX2_5), EC 1.1.1.-
   3-hydroxydecanoyl-CoA_C31H54N7O18P3S + NAD(+)_C21H27N7O14P2 → 3-keto-decanoyl-CoA + NADH_C21H29N7O14P2  (peroxisome)
   Genes: FOX2

40. Acyl-coenzyme A oxidase (FOX1_4), EC 1.3.3.6
   trans-2-dodecaenoyl-CoA → 3-hydroxylauroyl-CoA_C33H58N7O18P3S  (peroxisome)
   Genes: POX1

41. D-3-hydroxyacyl-CoA dehydrogenase (FOX2_4), EC 1.1.1.-
   NAD(+)_C21H27N7O14P2 + 3-hydroxylauroyl-CoA_C33H58N7O18P3S → 3-keto-dodecanoyl-CoA + NADH_C21H29N7O14P2  (peroxisome)
   Genes: FOX2

42. Acyl-coenzyme A oxidase (FOX1_8), EC 1.3.3.6
   trans-delta2-butaenoyl-CoA → 3-hydroxybutanoyl-CoA_C25H42N7O18P3S  (peroxisome)
   Genes: POX1

43. D-3-hydroxyacyl-CoA dehydrogenase (FOX2_8), EC 1.1.1.-
   3-hydroxybutanoyl-CoA_C25H42N7O18P3S + NAD(+)_C21H27N7O14P2 → 3-keto-butanoyl-CoA + NADH_C21H29N7O14P2  (peroxisome)
   Genes: FOX2